EC 3.1.1.20: tannase

Reaction catalysed:
- digallate + H2O = 2 3,4,5-trihydroxybenzoate + H(+)
Comments:
- Also hydrolyzes ester links in other tannins.
Class: Hydrolases (EC 3.-.-.-) > Acting on ester bonds (EC 3.1.-.-) > Carboxylic ester hydrolases (EC 3.1.1.-)
Rhea reactions: digallate + H2O = 2 3,4,5-trihydroxybenzoate + H(+) (RHEA:16365)

Swiss-Prot proteins (2 in 2 organisms):
- Aspergillus oryzae (strain ATCC 42149 / RIB 40) (Yellow koji mold): AO090103000074 (P78581)
- Bacillus subtilis: C0HJL9
